Caption: The biosynthetic pathway of α-Gal trisaccharide with the regeneration of UDP-galactose.
Paper: Enhanced Production of α-Galactosyl Epitopes by Metabolically Engineered Pichia pastoris. Jun Shao, et al. Appl Environ Microbiol. 2003 Sep;69(9):5238-5242. PMC194961, F1
Pathway figure: The biosynthetic pathway of Alpha-Gal trisaccharide with the regeneration of UDP-galactose
